Relations of Homo sapiens VMAC in Comparative Toxicogenomics Database, through Pathway Commons

VMAC is affected by N(alpha)-methyl-L-tryptophan [PMID 31054353]; amiodarone [PMID 19774075]; cisplatin [PMID 27392435]; ozone [PMID 35430440]; sunitinib [PMID 31533062]; urethane [PMID 28818685].